The Coronavirus Orf4b Membrane Protein (ORF4b) Family (TC 9.B.379)

Transporter Classification Database family. Class 9: Incompletely Characterized Transport Systems; subclass 9.B: Putative transport proteins. 3 transport systems.

9.B.379.1.1  Orf4b of 291 aas and 1 N-terminal TMS plus as many as 3 C-terminal TMSs with low levels of hydrophobicity.
Example: Orf4b of Middle East Respiratory Syndrome-related Coronavirus
Protein: AIZ74435.1 - orf4b - Middle East respiratory syndrome-related coronavirus - 1 TMS

9.B.379.1.2  ORF4b of 884 aas with no N-terminal TMS, and maybe 3 non-hydrophobic central TMSs.
Example: ORF4b of Tylonycteris bat coronavirus HKU4
Protein: AWH65880.1 - ORF4b - Tylonycteris bat coronavirus HKU4

9.B.379.1.3  Uncharacterized protein of 256 aas and possibly 3 low-hydrophobicity TMSs.
Example: UP of Pipistrellus bat coronavirus HKU5
Protein: YP_001039965.1 - hypothetical protein BatCoVHKU5_gp5 - Pipistrellus bat coronavirus HKU5